CCR8: innate immunity interactions
Curated in InnateDB. Organism: Homo sapiens.

CCR8 interacts with CCL1 (physical association). experimental interaction detection, PMID 9211859; experimental interaction detection, PMID 9469461; biochemical, PMID 11470772; biochemical, PMID 10910894; competition binding, B cell, PMID 9211859
CCR8 interacts with CCL18 (physical association). competition binding, pre-B-I cell, lymphoid tissue, PMID 23999500